T_cell_activation
Type: phenotype
Organism: Homo sapiens
Identifier: SIGNOR-PH73

Curated causal relations that act on it:
- CBM (complex: CARD11, BCL10, MALT1) up-regulates T_cell_activation (phenotype) (indirect).
  Evidence (PMID 35230873; Homo sapiens): The CBM complex not only induces a productive immune response in activated effector T cells but also controls peripheral tolerance by promoting the development and function of regulatory T (Treg) cells
- Class I MHC:Antigen (complex: peptide antigen, Class I MHC) up-regulates T_cell_activation (phenotype) (indirect).
  Evidence (PMID 31810556; Homo sapiens): High-affinity peptide/MHC class I complexes that successfully pass the aforementioned "quality controls" will be transported through the Golgi apparatus to the cell membrane to elicit antigen-specific CD8+ T cell responses.
- Class II MHC:Antigen (complex: peptide antigen, epitope, Class II MHC) up-regulates T_cell_activation (phenotype) (indirect).
  Evidence (PMID 31810556; Homo sapiens): Once they are formed, peptide/MHC class II molecules complexes are very stable and allow for sustained antigen presentation increasing the chances to encounter the matching CD4+ T lymphocytes. Once CD4+ T cells have become acti- vated, they in turn trigger macrophages to eliminate pathogens that have been previously internalized, and B lymphocytes to produce pathogen- specific antibodies.
- IL12A (Interleukin-12 subunit alpha) up-regulates T_cell_activation (phenotype) (indirect).
  Evidence (PMID 10653850; Homo sapiens): IL-12 Synergizes With IL-18 or IL-1beta for IFN-gamma Production From Human T Cells. IL-12 and IL-18 acted in a synergistic manner for the development of T cells into IFN-γ-producing cells without their TCR. Here we show that IL-12 and IL-1beta synergistically induce T cells to proliferate and produce IFN-gamma without their TCR engagement. IL-12 stimulation induced an increase in the proportion of T cells positive for IL-18R engagement.
- IL18 (Interleukin-18) up-regulates T_cell_activation (phenotype) (indirect).
  Evidence (PMID 10653850; Homo sapiens): IL-12 Synergizes With IL-18 or IL-1beta for IFN-gamma Production From Human T Cells. IL-12 and IL-18 acted in a synergistic manner for the development of T cells into IFN-γ-producing cells without their TCR. Here we show that IL-12 and IL-1beta synergistically induce T cells to proliferate and produce IFN-gamma without their TCR engagement. IL-12 stimulation induced an increase in the proportion of T cells positive for IL-18R engagement.
- IL6ST (Interleukin-6 receptor subunit beta) up-regulates T_cell_activation (phenotype) (indirect).
  Evidence (PMID 32234467; Homo sapiens): Interleukin-6 (IL-6) is an important member of the cytokine network and plays a central role in acute inflammation. IL-6 binds to its receptor IL-6R to form a complex, and then binds to the membrane protein gp130 to initiate intracellular signal transduction. IL-6 is the terminal helper factor of cytotoxic T lymphocyte (CTL), which can induce CTL activity and make immature thymocytes develop into CTL. In addition, IL-6 is a pro-inflammatory regulator of T cells.
- NFATC1 (Nuclear factor of activated T-cells, cytoplasmic 1) up-regulates the activity of T_cell_activation (phenotype) (indirect).
  Evidence (PMID 10358178): The transcription factor NF-ATc that controls gene expression in T lymphocytes and embryonic cardiac cells is expressed in three prominent isoforms.
- STAT3 (Signal transducer and activator of transcription 3) up-regulates T_cell_activation (phenotype) (indirect).
  Evidence (PMID 32454942; Homo sapiens): IL-1β, an inflammatory cytokine primarily expressed in activated macrophages, monocytes, and microglia, significantly contributes to MS development. IL-1β promotes differentiation of T cells into Th17 cells via the STAT3 pathway and thereby promotes and aggravates the inflammatory environment in the CNS
- MAP4K1 (Mitogen-activated protein kinase kinase kinase kinase 1) down-regulates T_cell_activation (phenotype) (indirect).
  Evidence (PMID 17353368; Homo sapiens, JURKAT cell; phosphorilation: Ser376): Thus, our study reveals the mechanism of a novel negative feedback loop initiated from SLP-76 to modulate signal intensity during T cell activation.